Target: VPS13C
Organism: Homo sapiens
Identifier: Q709C8
Protein name: Intermembrane lipid transfer protein VPS13C

Regulation collected from pathway and interaction resources:
AR (Androgen receptor) regulates transcription of VPS13C [HTRIdb; PMID 20610535]
FOXP3 (Forkhead box protein P3) regulates transcription of VPS13C [HTRIdb; PMID 20554955]

Intercellular roles and location: intracellular